Icoslg
Organism: Mus musculus
Protein name: ICOS ligand

Receptors in cell-cell communication lists:
Cd28 (T-cell-specific surface glycoprotein CD28): listed by OmniPath ligrecextra; PMID 21530327, 23470321, 32589946
Icos (Inducible T-cell costimulator): listed by OmniPath ligrecextra; stimulation; PMID 14599850, 11956294, 23954143, 21955433, 33033255, 16951355, 29879883, 10657606, 27559335, 25769613, 10617205, 11023515
Q6GTR6: listed by OmniPath ligrecextra; PMID 21530327, 32589946